# ZFP42
Type: protein
Organism: Homo sapiens
Identifier: Q96MM3
Protein name: Zinc finger protein 42 homolog

Curated causal relations that act on it:
1. POU5F1 (POU domain, class 5, transcription factor 1) increases the expression of ZFP42 by transcriptional regulation (indirect).
  Evidence (PMID 17068183; Homo sapiens, embryonic stem cell): To enhance our understanding of the molecular basis of this differentiation event in humans, we used a functional genomics approach involving RNA interference-mediated suppression of OCT4 function in a human ESC line and analysis of the resulting transcriptional profiles to identify OCT4-dependent genes in human cells. We detected altered expression of >1,000 genes, including targets regulated directly by OCT4 either positively (NANOG, SOX2, REX1, LEFTB, LEFTA/EBAF DPPA4, THY1, and TDGF1) or negatively (CDX2, EOMES, BMP4, TBX18, Brachyury [T], DKK1, HLX1, GATA6, ID2, and DLX5), as well as targets for the OCT4-associated stem cell regulators SOX2 and NANOG.
2. RLIM (E3 ubiquitin-protein ligase RLIM) destabilizes ZFP42 by ubiquitination.
  Evidence (PMID 22596162): RNF12 causes ubiquitination and proteasomal degradation of REX1, and Rnf12 knockout embryonic stem cells show an increased level of REX1.